ginsenoside Rh1
Mus musculus, Comparative Toxicogenomics Database, MeSH C425564

Ginsenoside Rh1 results in decreased expression of:
- Il4, Tnf (PMID 22855946)

Ginsenoside Rh1 results in decreased activity of protein:
- Jun (PMID 22855946)

Ginsenoside Rh1 results in increased secretion of protein:
- Lpl (PMID 8988629)

Interactions in context:
- ginsenoside Rh1 inhibits the reaction [Oxazolone results in increased expression of IL1B mRNA] (PMID 16557482)
- ginsenoside Rh1 inhibits the reaction [Tetradecanoylphorbol Acetate results in increased expression of IL1B mRNA] (PMID 16557482)
- ginsenoside Rh1 inhibits the reaction [bisphenol A results in increased expression of PPARG mRNA] (PMID 32623698)
- ginsenoside Rh1 inhibits the reaction [bisphenol A results in increased expression of PPARG protein] (PMID 32623698)
- ginsenoside Rh1 inhibits the reaction [Oxazolone results in increased expression of PTGS2 mRNA] (PMID 16557482)
- ginsenoside Rh1 inhibits the reaction [Tetradecanoylphorbol Acetate results in increased expression of PTGS2 mRNA] (PMID 16557482)
- ginsenoside Rh1 inhibits the reaction [Oxazolone results in increased expression of TNF mRNA] (PMID 16557482)
- ginsenoside Rh1 inhibits the reaction [Tetradecanoylphorbol Acetate results in increased expression of TNF mRNA] (PMID 16557482)

Effects on cell and tissue processes:
- ginsenoside Rh1 inhibits the reaction [[bisphenol A affects glycogen metabolic process] which results in increased abundance of Glycogen], in Liver (PMID 32623698)
- ginsenoside Rh1 results in decreased I-kappaB kinase/NF-kappaB signaling (PMID 22855946)
- ginsenoside Rh1 inhibits the reaction [bisphenol A results in increased lipid droplet formation], in Liver (PMID 32623698)
- ginsenoside Rh1 results in increased positive regulation of T-helper 1 cell cytokine production, in Spleen, T-Lymphocytes (PMID 15770538)
- ginsenoside Rh1 inhibits the reaction [[bisphenol A affects triglyceride metabolic process] which results in increased abundance of Triglycerides], in Liver (PMID 32623698)
